L-arginine degradation via AST pathway in Pseudoalteromonas translucida (strain TAC 125)

Class: Amino-acid degradation

Sub-pathway: L-glutamate and succinate from L-arginine
Step 2 of 5: N-succinylarginine dihydrolase, gene astB (PSHAb0177), UniProt Q3ID31, EC 3.5.3.23
  N(2)-succinyl-L-arginine + 2 H2O + 2 H(+) = N(2)-succinyl-L-ornithine + 2 NH4(+) + CO2 [RHEA:19533]
  Function: Catalyzes the hydrolysis of N(2)-succinylarginine into N(2)-succinylornithine, ammonia and CO(2).
  Evidence for the pathway: by sequence model
Step 4 of 5: N-succinylglutamate 5-semialdehyde dehydrogenase 1, gene astD1 (PSHAa0196), UniProt Q3IFT7, EC 1.2.1.71
  N-succinyl-L-glutamate 5-semialdehyde + NAD(+) + H2O = N-succinyl-L-glutamate + NADH + 2 H(+) [RHEA:10812]
  Evidence for the pathway: by sequence model
Step 4 of 5: N-succinylglutamate 5-semialdehyde dehydrogenase 2, gene astD2 (PSHAb0426), UniProt Q3IC91, EC 1.2.1.71
  N-succinyl-L-glutamate 5-semialdehyde + NAD(+) + H2O = N-succinyl-L-glutamate + NADH + 2 H(+) [RHEA:10812]
  Evidence for the pathway: by sequence model
Step 5 of 5: Succinylglutamate desuccinylase, gene astE (PSHAa1633), UniProt Q3IGV3, EC 3.5.1.96
  N-succinyl-L-glutamate + H2O = L-glutamate + succinate [RHEA:15169]
  Cofactors: Zn(2+)
  Function: Transforms N(2)-succinylglutamate into succinate and glutamate.
  Evidence for the pathway: by sequence model
